adenine phosphoribosyltransferase
Rhea reaction RHEA:16609 (part 2 of 3)

Enzyme classification: EC 2.4.2.7, adenine phosphoribosyltransferase
Equation: AMP + diphosphate = 5-phospho-alpha-D-ribose 1-diphosphate + adenine
Left side:
- AMP [adenosine 5'-monophosphate(2−)]: CHEBI:456215; formula C10H12N5O7P, charge -2; SMILES Nc1ncnc2c1ncn2[C@@H]1O[C@H](COP(=O)([O-])[O-])[C@@H](O)[C@H]1O
- diphosphate [diphosphate(3−)]: CHEBI:33019; formula HO7P2, charge -3; SMILES O=P([O-])([O-])OP(=O)([O-])O
Right side:
- 5-phospho-alpha-D-ribose 1-diphosphate [5-O-phosphonato-α-D-ribofuranosyl diphosphate(5−)]: CHEBI:58017; formula C5H8O14P3, charge -5; SMILES O=P([O-])([O-])OC[C@H]1O[C@H](OP(=O)([O-])OP(=O)([O-])[O-])[C@H](O)[C@@H]1O
- adenine: CHEBI:16708; formula C5H5N5, charge 0; SMILES Nc1ncnc2[nH]cnc12
Reaction SMILES (left to right): NC1=NC=NC2=C1N=CN2[C@@H]1O[C@H](COP(=O)([O-])[O-])[C@@H](O)[C@H]1O.O=P([O-])([O-])OP(=O)([O-])O>>O=P([O-])([O-])OC[C@H]1O[C@H](OP(=O)([O-])OP(=O)([O-])[O-])[C@H](O)[C@@H]1O.NC1=C2N=CNC2=NC=N1
Status: approved, chemically balanced.
Gene Ontology function: GO:0003999 adenine phosphoribosyltransferase activity
Cross-references: EcoCyc ADENPRIBOSYLTRAN-RXN; MetaCyc ADENPRIBOSYLTRAN-RXN; Reactome R-HSA-74213.5; KEGG R00190

- Escherichia coli O6:K15:H31 (strain 536 / UPEC): apt, Adenine phosphoribosyltransferase (Q0TKH2; by sequence model)
- Escherichia coli O7:K1 (strain IAI39 / ExPEC): apt, Adenine phosphoribosyltransferase (B7NIG1; by sequence model)
- Escherichia coli O8 (strain IAI1): apt, Adenine phosphoribosyltransferase (B7M3W1; by sequence model)
- Escherichia coli O81 (strain ED1a): apt, Adenine phosphoribosyltransferase (B7MQI4; by sequence model)
- Escherichia coli O9:H4 (strain HS): apt, Adenine phosphoribosyltransferase (A7ZXC7; by sequence model)
- Escherichia fergusonii (strain ATCC 35469 / DSM 13698 / CCUG 18766 / IAM 14443 / JCM 21226 / LMG 7866 / NBRC 102419 / NCTC 12128 / CDC 0568-73): apt, Adenine phosphoribosyltransferase (B7LLQ1; by sequence model)
- Exiguobacterium artemiae (strain DSM 17290 / CCUG 55495 / CIP 109462 / JCM 13490 / 255-15) (Exiguobacterium sibiricum): apt, Adenine phosphoribosyltransferase (B1YJG1; by sequence model)
- Exiguobacterium sp. (strain ATCC BAA-1283 / AT1b): apt, Adenine phosphoribosyltransferase (C4L531; by sequence model)
- Fervidobacterium nodosum (strain ATCC 35602 / DSM 5306 / Rt17-B1): apt, Adenine phosphoribosyltransferase (A7HLE2; by sequence model)
- Finegoldia magna (strain ATCC 29328 / DSM 20472 / WAL 2508) (Peptostreptococcus magnus): apt, Adenine phosphoribosyltransferase (B0S0M3; by sequence model)
- Flavobacterium johnsoniae (strain ATCC 17061 / DSM 2064 / JCM 8514 / BCRC 14874 / CCUG 350202 / NBRC 14942 / NCIMB 11054 / UW101) (Cytophaga johnsonae): apt, Adenine phosphoribosyltransferase (A5FFL9; by sequence model)
- Francisella philomiragia subsp. philomiragia (strain ATCC 25017 / CCUG 19701 / FSC 153 / O#319-036): apt, Adenine phosphoribosyltransferase (B0TWU0; by sequence model)
- Francisella tularensis subsp. holarctica (strain FTNF002-00 / FTA): apt, Adenine phosphoribosyltransferase (A7NEG0; by sequence model)
- Francisella tularensis subsp. holarctica (strain LVS): apt, Adenine phosphoribosyltransferase (Q2A1J5; by sequence model)
- Francisella tularensis subsp. holarctica (strain OSU18): apt, Adenine phosphoribosyltransferase (Q0BK98; by sequence model)
- Francisella tularensis subsp. mediasiatica (strain FSC147): apt, Adenine phosphoribosyltransferase (B2SEZ5; by sequence model)
- Francisella tularensis subsp. novicida (strain ATCC 15482 / CCUG 33449 / U112): apt, Adenine phosphoribosyltransferase (A0Q8C6; by sequence model)
- Francisella tularensis subsp. tularensis (strain FSC 198): apt, Adenine phosphoribosyltransferase (Q14JZ2; by sequence model)
- Francisella tularensis subsp. tularensis (strain SCHU S4 / Schu 4): apt, Adenine phosphoribosyltransferase (Q5NII9; by sequence model)
- Francisella tularensis subsp. tularensis (strain WY96-3418): apt, Adenine phosphoribosyltransferase (A4IW38; by sequence model)
- Frankia alni (strain DSM 45986 / CECT 9034 / ACN14a): apt, Adenine phosphoribosyltransferase (Q0RNU1; by sequence model)
- Frankia casuarinae (strain DSM 45818 / CECT 9043 / HFP020203 / CcI3): apt, Adenine phosphoribosyltransferase (Q2JD90; by sequence model)
- Fusobacterium nucleatum subsp. nucleatum (strain ATCC 25586 / DSM 15643 / BCRC 10681 / CIP 101130 / JCM 8532 / KCTC 2640 / LMG 13131 / VPI 4355): apt, Adenine phosphoribosyltransferase (Q8RDM9; by sequence model)
- Geobacillus kaustophilus (strain HTA426): apt, Adenine phosphoribosyltransferase (Q5KWS2; by sequence model)
- Geobacillus sp. (strain WCH70): apt, Adenine phosphoribosyltransferase (C5D514; by sequence model)
- Geobacillus thermodenitrificans (strain NG80-2): apt, Adenine phosphoribosyltransferase (A4IRA1; by sequence model)
- Geobacter metallireducens (strain ATCC 53774 / DSM 7210 / GS-15): apt, Adenine phosphoribosyltransferase (Q39VR8; by sequence model)
- Geobacter sp. (strain M21): apt, Adenine phosphoribosyltransferase (C6E585; by sequence model)
- Geobacter sulfurreducens (strain ATCC 51573 / DSM 12127 / PCA): apt, Adenine phosphoribosyltransferase (Q74CZ3; by sequence model)
- Geotalea daltonii (strain DSM 22248 / JCM 15807 / FRC-32) (Geobacter daltonii): apt, Adenine phosphoribosyltransferase (B9M4Z1; by sequence model)
- Geotalea uraniireducens (strain Rf4) (Geobacter uraniireducens): apt, Adenine phosphoribosyltransferase (A5G4S5; by sequence model)
- Gloeobacter violaceus (strain ATCC 29082 / PCC 7421): apt, Adenine phosphoribosyltransferase (Q7NGZ0; by sequence model)
- Gloeothece citriformis (strain PCC 7424) (Cyanothece sp. (strain PCC 7424)): apt, Adenine phosphoribosyltransferase (B7KKQ8; by sequence model)
- Gluconacetobacter diazotrophicus (strain ATCC 49037 / DSM 5601 / CCUG 37298 / CIP 103539 / LMG 7603 / PAl5): apt, Adenine phosphoribosyltransferase (A9HEW1; by sequence model)
- Gluconobacter oxydans (strain 621H) (Gluconobacter suboxydans): apt, Adenine phosphoribosyltransferase (Q5FSN7; by sequence model)
- Granulibacter bethesdensis (strain ATCC BAA-1260 / CGDNIH1): apt, Adenine phosphoribosyltransferase (Q0BVB8; by sequence model)
- Haemophilus ducreyi (strain 35000HP / ATCC 700724): apt, Adenine phosphoribosyltransferase (Q7VKQ4; by sequence model)
- Haemophilus influenzae (strain 86-028NP): apt, Adenine phosphoribosyltransferase (Q4QJV7; by sequence model)
- Haemophilus influenzae (strain ATCC 51907 / DSM 11121 / KW20 / Rd): apt, Adenine phosphoribosyltransferase (P43856; by sequence model)
- Haemophilus influenzae (strain PittEE): apt, Adenine phosphoribosyltransferase (A5UBP3; by sequence model)
- Haemophilus influenzae (strain PittGG): apt, Adenine phosphoribosyltransferase (A5UF74; by sequence model)
- Halalkalibacterium halodurans (strain ATCC BAA-125 / DSM 18197 / FERM 7344 / JCM 9153 / C-125) (Bacillus halodurans): apt, Adenine phosphoribosyltransferase (Q9KDH2; by sequence model)
- Halothermothrix orenii (strain H 168 / OCM 544 / DSM 9562): apt, Adenine phosphoribosyltransferase (B8CXF1; by sequence model)
- Helicobacter acinonychis (strain Sheeba): apt, Adenine phosphoribosyltransferase (Q17W08; by sequence model)
- Helicobacter hepaticus (strain ATCC 51449 / 3B1): apt, Adenine phosphoribosyltransferase (Q7VGF2; by sequence model)
- Helicobacter pylori (strain ATCC 700392 / 26695) (Campylobacter pylori): apt, Adenine phosphoribosyltransferase (O25296; by sequence model)
- Helicobacter pylori (strain DSM 105292 / G27): apt, Adenine phosphoribosyltransferase (B5Z6U3; by sequence model)
- Helicobacter pylori (strain HPAG1): apt, Adenine phosphoribosyltransferase (Q1CTV4; by sequence model)
- Helicobacter pylori (strain J99 / ATCC 700824) (Campylobacter pylori J99): apt, Adenine phosphoribosyltransferase (Q9ZLQ9; by sequence model)
- Helicobacter pylori (strain P12): apt, Adenine phosphoribosyltransferase (B6JLF4; by sequence model)
- Helicobacter pylori (strain Shi470): apt, Adenine phosphoribosyltransferase (B2UTQ6; by sequence model)
- Herpetosiphon aurantiacus (strain ATCC 23779 / DSM 785 / 114-95): apt, Adenine phosphoribosyltransferase (A9AYX1; by sequence model)
- Histophilus somni (strain 129Pt) (Haemophilus somnus): apt, Adenine phosphoribosyltransferase (Q0I3U5; by sequence model)
- Histophilus somni (strain 2336) (Haemophilus somnus): apt, Adenine phosphoribosyltransferase (B0UWQ8; by sequence model)
- Hydrogenovibrio crunogenus (strain DSM 25203 / XCL-2) (Thiomicrospira crunogena): apt, Adenine phosphoribosyltransferase (Q31JG9; by sequence model)
- Idiomarina loihiensis (strain ATCC BAA-735 / DSM 15497 / L2-TR): apt, Adenine phosphoribosyltransferase (Q5QWS1; by sequence model)
- Jannaschia sp. (strain CCS1): apt, Adenine phosphoribosyltransferase (Q28MD3; by sequence model)
- Kineococcus radiotolerans (strain ATCC BAA-149 / DSM 14245 / SRS30216): apt, Adenine phosphoribosyltransferase (A6WCH4; by sequence model)
- Klebsiella pneumoniae subsp. pneumoniae (strain ATCC 700721 / MGH 78578): apt, Adenine phosphoribosyltransferase (A6T5N2; by sequence model)
- Klebsiella variicola (strain 342) (Klebsiella pneumoniae): apt, Adenine phosphoribosyltransferase (B5Y0N8; by sequence model)
- Kluyveromyces lactis (strain ATCC 8585 / CBS 2359 / DSM 70799 / NBRC 1267 / NRRL Y-1140 / WM37) (Yeast) (Candida sphaerica): APT1, Adenine phosphoribosyltransferase (Q6CWV0)
- Koribacter versatilis (strain Ellin345): apt, Adenine phosphoribosyltransferase (Q1IKJ1; by sequence model)
- Kosmotoga olearia (strain ATCC BAA-1733 / DSM 21960 / TBF 19.5.1): apt, Adenine phosphoribosyltransferase (C5CIH1; by sequence model)
- Lachnoclostridium phytofermentans (strain ATCC 700394 / DSM 18823 / ISDg) (Clostridium phytofermentans): apt, Adenine phosphoribosyltransferase (A9KIA0; by sequence model)
- Lacticaseibacillus paracasei (strain ATCC 334 / BCRC 17002 / CCUG 31169 / CIP 107868 / KCTC 3260 / NRRL B-441) (Lactobacillus paracasei): apt, Adenine phosphoribosyltransferase (Q038P1; by sequence model)
- Lactiplantibacillus plantarum (strain ATCC BAA-793 / NCIMB 8826 / WCFS1) (Lactobacillus plantarum): apt, Adenine phosphoribosyltransferase (Q88VH0; by sequence model)
- Lactobacillus acidophilus (strain ATCC 700396 / NCK56 / N2 / NCFM): apt, Adenine phosphoribosyltransferase (Q5FJP9; by sequence model)
- Lactobacillus delbrueckii subsp. bulgaricus (strain ATCC 11842 / DSM 20081 / BCRC 10696 / JCM 1002 / NBRC 13953 / NCIMB 11778 / NCTC 12712 / WDCM 00102 / Lb 14): apt, Adenine phosphoribosyltransferase (Q1G9R7; by sequence model)
- Lactobacillus delbrueckii subsp. bulgaricus (strain ATCC BAA-365 / Lb-18): apt, Adenine phosphoribosyltransferase (Q049X1; by sequence model)
- Lactobacillus gasseri (strain ATCC 33323 / DSM 20243 / BCRC 14619 / CIP 102991 / JCM 1131 / KCTC 3163 / NCIMB 11718 / NCTC 13722 / AM63): apt, Adenine phosphoribosyltransferase (Q044A4; by sequence model)
- Lactobacillus helveticus (strain DPC 4571): apt, Adenine phosphoribosyltransferase (A8YVP7; by sequence model)
- Lactobacillus johnsonii (strain CNCM I-12250 / La1 / NCC 533): apt, Adenine phosphoribosyltransferase (Q74IU0; by sequence model)
- Lactococcus lactis subsp. cremoris (strain MG1363): apt, Adenine phosphoribosyltransferase (A2RIW0; by sequence model)
- Lactococcus lactis subsp. cremoris (strain SK11): apt, Adenine phosphoribosyltransferase (Q031A0; by sequence model)
- Lactococcus lactis subsp. lactis (strain IL1403) (Streptococcus lactis): apt, Adenine phosphoribosyltransferase (Q9CHT5; by sequence model)
- Latilactobacillus sakei subsp. sakei (strain 23K) (Lactobacillus sakei subsp. sakei): apt, Adenine phosphoribosyltransferase (Q38W53; by sequence model)
- Leptospira biflexa serovar Patoc (strain Patoc 1 / Ames): apt, Adenine phosphoribosyltransferase (B0SIB4; by sequence model)
- Leptospira borgpetersenii serovar Hardjo-bovis (strain JB197): apt, Adenine phosphoribosyltransferase (Q04NG3; by sequence model)
- Leptospira borgpetersenii serovar Hardjo-bovis (strain L550): apt, Adenine phosphoribosyltransferase (Q04WP5; by sequence model)
- Leptospira interrogans serogroup Icterohaemorrhagiae serovar Lai (strain 56601): apt, Adenine phosphoribosyltransferase (Q8EXN2; by sequence model)
- Leptospira interrogans serogroup Icterohaemorrhagiae serovar copenhageni (strain Fiocruz L1-130): apt, Adenine phosphoribosyltransferase (Q75FP0; by sequence model)
- Leuconostoc citreum (strain KM20): apt, Adenine phosphoribosyltransferase (B1MZQ2; by sequence model)
- Leuconostoc mesenteroides subsp. mesenteroides (strain ATCC 8293 / DSM 20343 / BCRC 11652 / CCM 1803 / JCM 6124 / NCDO 523 / NBRC 100496 / NCIMB 8023 / NCTC 12954 / NRRL B-1118 / 37Y): apt, Adenine phosphoribosyltransferase (Q03W57; by sequence model)
- Levilactobacillus brevis (strain ATCC 367 / BCRC 12310 / CIP 105137 / JCM 1170 / LMG 11437 / NCIMB 947 / NCTC 947) (Lactobacillus brevis): apt, Adenine phosphoribosyltransferase (Q03QP8; by sequence model)
- Ligilactobacillus salivarius (strain UCC118) (Lactobacillus salivarius): apt, Adenine phosphoribosyltransferase (Q1WT53; by sequence model)
- Listeria innocua serovar 6a (strain ATCC BAA-680 / CLIP 11262): apt, Adenine phosphoribosyltransferase (P0A2X6; by sequence model)
- Listeria monocytogenes serotype 4a (strain HCC23): apt, Adenine phosphoribosyltransferase (B8DHM4; by sequence model)
- Listeria monocytogenes serotype 4b (strain CLIP80459): apt, Adenine phosphoribosyltransferase (C1KVH1; by sequence model)
- Listeria monocytogenes serotype 4b (strain F2365): apt, Adenine phosphoribosyltransferase (Q71ZE6; by sequence model)
- Listeria monocytogenes serovar 1/2a (strain ATCC BAA-679 / EGD-e): apt, Adenine phosphoribosyltransferase (P0A2X5; by sequence model)
- Listeria welshimeri serovar 6b (strain ATCC 35897 / DSM 20650 / CCUG 15529 / CIP 8149 / NCTC 11857 / SLCC 5334 / V8): apt, Adenine phosphoribosyltransferase (A0AIX3; by sequence model)
- Lysinibacillus sphaericus (strain C3-41): apt, Adenine phosphoribosyltransferase (B1HV83; by sequence model)
- Macrococcoides caseolyticum (strain JCSC5402) (Macrococcus caseolyticus): apt, Adenine phosphoribosyltransferase (B9E711; by sequence model)
- Malacoplasma penetrans (strain HF-2) (Mycoplasma penetrans): apt, Adenine phosphoribosyltransferase (Q8EUA8; by sequence model)
- Mannheimia succiniciproducens (strain KCTC 0769BP / MBEL55E): apt, Adenine phosphoribosyltransferase (Q65U83; by sequence model)
- Maricaulis maris (strain MCS10) (Caulobacter maris): apt, Adenine phosphoribosyltransferase (Q0ARQ1; by sequence model)
- Maridesulfovibrio salexigens (strain ATCC 14822 / DSM 2638 / NCIMB 8403 / VKM B-1763) (Desulfovibrio salexigens): apt, Adenine phosphoribosyltransferase (C6BSW0; by sequence model)
- Marinobacter nauticus (strain ATCC 700491 / DSM 11845 / VT8) (Marinobacter aquaeolei): apt, Adenine phosphoribosyltransferase (A1U4H0; by sequence model)
- Marinomonas sp. (strain MWYL1): apt, Adenine phosphoribosyltransferase (A6VXH5; by sequence model)
- Mastomys natalensis (African soft-furred rat) (Praomys natalensis): APRT, Adenine phosphoribosyltransferase (Q64427; by similarity)
- Mesomycoplasma hyopneumoniae (strain 232) (Mycoplasma hyopneumoniae): apt, Adenine phosphoribosyltransferase (Q601D6; by sequence model)
- Mesomycoplasma hyopneumoniae (strain 7448) (Mycoplasma hyopneumoniae): apt, Adenine phosphoribosyltransferase (Q4A8Q0; by sequence model)
- Mesomycoplasma hyopneumoniae (strain J / ATCC 25934 / NCTC 10110) (Mycoplasma hyopneumoniae): apt, Adenine phosphoribosyltransferase (Q4AAL9; by sequence model)
- Mesoplasma florum (strain ATCC 33453 / NBRC 100688 / NCTC 11704 / L1) (Acholeplasma florum): apt, Adenine phosphoribosyltransferase (Q6F1J0; by sequence model)
- Mesorhizobium japonicum (strain LMG 29417 / CECT 9101 / MAFF 303099) (Mesorhizobium loti (strain MAFF 303099)): apt, Adenine phosphoribosyltransferase (Q98HV0; by sequence model)
- Methanococcus maripaludis (strain C5 / ATCC BAA-1333): apt1, Adenine phosphoribosyltransferase (A4FYD7; by sequence model)
- Methanococcus maripaludis (strain C7 / ATCC BAA-1331): apt2, Adenine phosphoribosyltransferase (A6VJW6; by sequence model)
- Methanococcus maripaludis (strain DSM 14266 / JCM 13030 / NBRC 101832 / S2 / LL): apt2, Adenine phosphoribosyltransferase (Q6LZG8; by sequence model)
- Methanococcus vannielii (strain ATCC 35089 / DSM 1224 / JCM 13029 / OCM 148 / SB): apt2, Adenine phosphoribosyltransferase (A6USF2; by sequence model)
- Methylacidiphilum infernorum (isolate V4) (Methylokorus infernorum (strain V4)): apt, Adenine phosphoribosyltransferase (B3DXQ2; by sequence model)
- Methylibium petroleiphilum (strain ATCC BAA-1232 / LMG 22953 / PM1): apt, Adenine phosphoribosyltransferase (A2SMH6; by sequence model)
- Methylobacillus flagellatus (strain ATCC 51484 / DSM 6875 / VKM B-1610 / KT): apt, Adenine phosphoribosyltransferase (Q1GYN9; by sequence model)
- Methylobacterium nodulans (strain LMG 21967 / CNCM I-2342 / ORS 2060): apt, Adenine phosphoribosyltransferase (B8ILP3; by sequence model)
- Methylobacterium radiotolerans (strain ATCC 27329 / DSM 1819 / JCM 2831 / NBRC 15690 / NCIMB 10815 / 0-1): apt, Adenine phosphoribosyltransferase (B1LUP7; by sequence model)
- Methylobacterium sp. (strain 4-46): apt, Adenine phosphoribosyltransferase (B0UKF2; by sequence model)
- Methylococcus capsulatus (strain ATCC 33009 / NCIMB 11132 / Bath): apt, Adenine phosphoribosyltransferase (Q60AN2; by sequence model)
- Methylorubrum extorquens (strain CM4 / NCIMB 13688) (Methylobacterium extorquens): apt, Adenine phosphoribosyltransferase (B7KY35; by sequence model)
- Methylorubrum extorquens (strain PA1) (Methylobacterium extorquens): apt, Adenine phosphoribosyltransferase (A9W0A8; by sequence model)
- Methylorubrum populi (strain ATCC BAA-705 / NCIMB 13946 / BJ001) (Methylobacterium populi): apt, Adenine phosphoribosyltransferase (B1ZKA1; by sequence model)
- Microcystis aeruginosa (strain NIES-843 / IAM M-2473): apt, Adenine phosphoribosyltransferase (B0JR14; by sequence model)
- Mus musculus (Mouse): Aprt, Adenine phosphoribosyltransferase (P08030; by similarity)
- Mus pahari (Indochinese shrew-like mouse) (Coelomys pahari): Aprt, Adenine phosphoribosyltransferase (P47956; by similarity)
- Mus spicilegus (Mound-building mouse): Aprt, Adenine phosphoribosyltransferase (P47957; by similarity)
- Mycobacterium avium (strain 104): apt, Adenine phosphoribosyltransferase (A0QIA9; by sequence model)
- Mycobacterium bovis (strain ATCC BAA-935 / AF2122/97): apt, Adenine phosphoribosyltransferase (P59959; by sequence model)
- Mycobacterium bovis (strain BCG / Pasteur 1173P2): apt, Adenine phosphoribosyltransferase (A1KLT2; by sequence model)
- Mycobacterium marinum (strain ATCC BAA-535 / M): apt, Adenine phosphoribosyltransferase (B2HN75; by sequence model)
- Mycobacterium sp. (strain JLS): apt, Adenine phosphoribosyltransferase (A3PYX7; by sequence model)
- Mycobacterium sp. (strain KMS): apt, Adenine phosphoribosyltransferase (A1UFB6; by sequence model)
- Mycobacterium sp. (strain MCS): apt, Adenine phosphoribosyltransferase (Q1B9P7; by sequence model)
- Mycobacterium tuberculosis (strain ATCC 25177 / H37Ra): apt, Adenine phosphoribosyltransferase (A5U5T4; by sequence model)
- Mycobacterium tuberculosis (strain ATCC 25618 / H37Rv): apt, Adenine phosphoribosyltransferase (P9WQ07; by sequence model)
- Mycobacterium tuberculosis (strain CDC 1551 / Oshkosh): apt, Adenine phosphoribosyltransferase (P9WQ06; by sequence model)
- Mycobacterium ulcerans (strain Agy99): apt, Adenine phosphoribosyltransferase (A0PPE4; by sequence model)
- Mycobacteroides abscessus (strain ATCC 19977 / DSM 44196 / CCUG 20993 / CIP 104536 / JCM 13569 / NCTC 13031 / TMC 1543 / L948) (Mycobacterium abscessus): apt, Adenine phosphoribosyltransferase (B1MCI5; by sequence model)
- Mycolicibacterium gilvum (strain PYR-GCK) (Mycobacterium gilvum (strain PYR-GCK)): apt, Adenine phosphoribosyltransferase (A4TBR2; by sequence model)
- Mycolicibacterium paratuberculosis (strain ATCC BAA-968 / K-10) (Mycobacterium paratuberculosis): apt, Adenine phosphoribosyltransferase (Q741P3; by sequence model)
- Mycolicibacterium smegmatis (strain ATCC 700084 / mc(2)155) (Mycobacterium smegmatis): apt, Adenine phosphoribosyltransferase (A0QWJ5; by sequence model)
- Mycolicibacterium vanbaalenii (strain DSM 7251 / JCM 13017 / BCRC 16820 / KCTC 9966 / NRRL B-24157 / PYR-1) (Mycobacterium vanbaalenii): apt, Adenine phosphoribosyltransferase (A1T894; by sequence model)
- Mycoplasma capricolum subsp. capricolum (strain California kid / ATCC 27343 / NCTC 10154): apt, Adenine phosphoribosyltransferase (Q2SRZ3; by sequence model)
- Mycoplasma mobile (strain ATCC 43663 / 163K / NCTC 11711) (Mesomycoplasma mobile): apt, Adenine phosphoribosyltransferase (Q6KI92; by sequence model)
- Mycoplasma mycoides subsp. mycoides SC (strain CCUG 32753 / NCTC 10114 / PG1): apt, Adenine phosphoribosyltransferase (Q6MTD4; by sequence model)
- Mycoplasmoides gallisepticum (strain R(low / passage 15 / clone 2)) (Mycoplasma gallisepticum): apt, Adenine phosphoribosyltransferase (Q7NBS4; by sequence model)
- Mycoplasmoides genitalium (strain ATCC 33530 / DSM 19775 / NCTC 10195 / G37) (Mycoplasma genitalium): apt, Adenine phosphoribosyltransferase (P47518; by sequence model)
- Mycoplasmoides pneumoniae (strain ATCC 29342 / M129 / Subtype 1) (Mycoplasma pneumoniae): apt, Adenine phosphoribosyltransferase (P75388; by sequence model)
- Mycoplasmopsis agalactiae (strain NCTC 10123 / CIP 59.7 / PG2) (Mycoplasma agalactiae): apt, Adenine phosphoribosyltransferase (A5IZD7; by sequence model)
- Mycoplasmopsis fermentans (strain ATCC 19989 / NBRC 14854 / NCTC 10117 / PG18) (Mycoplasma fermentans): apt, Adenine phosphoribosyltransferase (Q9RFQ2; by sequence model)
- Mycoplasmopsis pulmonis (strain UAB CTIP) (Mycoplasma pulmonis): apt, Adenine phosphoribosyltransferase (Q98QN9; by sequence model)
- Mycoplasmopsis synoviae (strain 53) (Mycoplasma synoviae): apt, Adenine phosphoribosyltransferase (Q4A577; by sequence model)
- Myxococcus xanthus (strain DK1622): apt, Adenine phosphoribosyltransferase (Q1D1H1; by sequence model)
- Natranaerobius thermophilus (strain ATCC BAA-1301 / DSM 18059 / JW/NM-WN-LF): apt, Adenine phosphoribosyltransferase (B2A0H0; by sequence model)
- Neisseria gonorrhoeae (strain ATCC 700825 / FA 1090): apt, Adenine phosphoribosyltransferase (Q5F774; by sequence model)
- Neisseria meningitidis serogroup A / serotype 4A (strain DSM 15465 / Z2491): apt, Adenine phosphoribosyltransferase (Q9JT95; by sequence model)
- Neisseria meningitidis serogroup B (strain ATCC BAA-335 / MC58): apt, Adenine phosphoribosyltransferase (Q9JYB4; by sequence model)
- Neisseria meningitidis serogroup C (strain 053442): apt, Adenine phosphoribosyltransferase (A9M1N3; by sequence model)
- Neisseria meningitidis serogroup C / serotype 2a (strain ATCC 700532 / DSM 15464 / FAM18): apt, Adenine phosphoribosyltransferase (A1KV71; by sequence model)
- Neorhizobium galegae (Rhizobium galegae): apt, Adenine phosphoribosyltransferase (Q9RQF8; by sequence model)
- Nitratiruptor sp. (strain SB155-2): apt, Adenine phosphoribosyltransferase (A6Q2W2; by sequence model)
- Nitrobacter hamburgensis (strain DSM 10229 / NCIMB 13809 / X14): apt, Adenine phosphoribosyltransferase (Q1QIH5; by sequence model)
- Nitrobacter winogradskyi (strain ATCC 25391 / DSM 10237 / CIP 104748 / NCIMB 11846 / Nb-255): apt, Adenine phosphoribosyltransferase (Q3SPC5; by sequence model)
- Nitrosococcus oceani (strain ATCC 19707 / BCRC 17464 / JCM 30415 / NCIMB 11848 / C-107): apt, Adenine phosphoribosyltransferase (Q3JEP4; by sequence model)
- Nitrosomonas europaea (strain ATCC 19718 / CIP 103999 / KCTC 2705 / NBRC 14298): apt, Adenine phosphoribosyltransferase (Q82XS2; by sequence model)
- Nitrosomonas eutropha (strain DSM 101675 / C91 / Nm57): apt, Adenine phosphoribosyltransferase (Q0AJC5; by sequence model)
- Nitrosopumilus maritimus (strain SCM1): apt, Adenine phosphoribosyltransferase (A9A3N4; by sequence model)
- Nitrosospira multiformis (strain ATCC 25196 / NCIMB 11849 / C 71): apt, Adenine phosphoribosyltransferase (Q2YAI3; by sequence model)
- Nocardia farcinica (strain IFM 10152): apt, Adenine phosphoribosyltransferase (Q5YTF5; by sequence model)
- Nocardioides sp. (strain ATCC BAA-499 / JS614): apt, Adenine phosphoribosyltransferase (A1SJB1; by sequence model)
- Nostoc punctiforme (strain ATCC 29133 / PCC 73102): apt, Adenine phosphoribosyltransferase (B2IU50; by sequence model)
- Nostoc sp. (strain PCC 7120 / SAG 25.82 / UTEX 2576): apt, Adenine phosphoribosyltransferase (Q8YNI3; by sequence model)
- Novosphingobium aromaticivorans (strain ATCC 700278 / DSM 12444 / CCUG 56034 / CIP 105152 / NBRC 16084 / F199): apt, Adenine phosphoribosyltransferase (Q2GAK1; by sequence model)
- Oceanobacillus iheyensis (strain DSM 14371 / CIP 107618 / JCM 11309 / KCTC 3954 / HTE831): apt, Adenine phosphoribosyltransferase (Q8EPR5; by sequence model)
- Oenococcus oeni (strain ATCC BAA-331 / PSU-1): apt, Adenine phosphoribosyltransferase (Q04F01; by sequence model)
- Paraburkholderia phymatum (strain DSM 17167 / CIP 108236 / LMG 21445 / STM815) (Burkholderia phymatum): apt, Adenine phosphoribosyltransferase (B2JCQ7; by sequence model)
- Paraburkholderia phytofirmans (strain DSM 17436 / LMG 22146 / PsJN) (Burkholderia phytofirmans): apt, Adenine phosphoribosyltransferase (B2SXI3; by sequence model)
- Paraburkholderia xenovorans (strain LB400): apt, Adenine phosphoribosyltransferase (Q145V4; by sequence model)
- Paracidovorax citrulli (strain AAC00-1) (Acidovorax citrulli): apt, Adenine phosphoribosyltransferase (A1TWI0; by sequence model)
- Paracoccus denitrificans (strain Pd 1222): apt, Adenine phosphoribosyltransferase (A1B843; by sequence model)
- Parafrankia sp. (strain EAN1pec): apt, Adenine phosphoribosyltransferase (A8KZE2; by sequence model)
- Paramagnetospirillum magneticum (strain ATCC 700264 / AMB-1) (Magnetospirillum magneticum): apt, Adenine phosphoribosyltransferase (Q2W3C2; by sequence model)
- Parasynechococcus marenigrum (strain WH8102): apt, Adenine phosphoribosyltransferase (Q7TTW1; by sequence model)
- Parvibaculum lavamentivorans (strain DS-1 / DSM 13023 / NCIMB 13966): apt, Adenine phosphoribosyltransferase (A7HVC7; by sequence model)
- Pasteurella multocida (strain Pm70): apt, Adenine phosphoribosyltransferase (P57841; by sequence model)
- Pectobacterium atrosepticum (strain SCRI 1043 / ATCC BAA-672) (Erwinia carotovora subsp. atroseptica): apt, Adenine phosphoribosyltransferase (Q6D800; by sequence model)
- Pectobacterium carotovorum subsp. carotovorum (strain PC1): apt, Adenine phosphoribosyltransferase (C6DB82; by sequence model)
- Pediococcus pentosaceus (strain ATCC 25745 / CCUG 21536 / LMG 10740 / 183-1w): apt, Adenine phosphoribosyltransferase (Q03F39; by sequence model)
- Pelagibacter ubique (strain HTCC1062): apt, Adenine phosphoribosyltransferase (Q4FLB9; by sequence model)
- Pelobacter propionicus (strain DSM 2379 / NBRC 103807 / OttBd1): apt, Adenine phosphoribosyltransferase (A1ASM0; by sequence model)
- Pelodictyon phaeoclathratiforme (strain DSM 5477 / BU-1): apt, Adenine phosphoribosyltransferase (B4SCV2; by sequence model)
- Pelotomaculum thermopropionicum (strain DSM 13744 / JCM 10971 / SI): apt, Adenine phosphoribosyltransferase (A5D3H8; by sequence model)
- Petrotoga mobilis (strain DSM 10674 / SJ95): apt, Adenine phosphoribosyltransferase (A9BG28; by sequence model)
- Phocaeicola vulgatus (strain ATCC 8482 / DSM 1447 / JCM 5826 / CCUG 4940 / NBRC 14291 / NCTC 11154) (Bacteroides vulgatus): apt, Adenine phosphoribosyltransferase (A6KZN9; by sequence model)
- Photobacterium profundum (strain SS9): apt, Adenine phosphoribosyltransferase (Q6LTE9; by sequence model)
- Photorhabdus laumondii subsp. laumondii (strain DSM 15139 / CIP 105565 / TT01) (Photorhabdus luminescens subsp. laumondii): apt, Adenine phosphoribosyltransferase (Q7N0N9; by sequence model)
- Picosynechococcus sp. (strain ATCC 27264 / PCC 7002 / PR-6) (Agmenellum quadruplicatum): apt, Adenine phosphoribosyltransferase (B1XL39; by sequence model)
- Polynucleobacter asymbioticus (strain DSM 18221 / CIP 109841 / QLW-P1DMWA-1) (Polynucleobacter necessarius subsp. asymbioticus): apt, Adenine phosphoribosyltransferase (A4SX83; by sequence model)
- Polynucleobacter necessarius subsp. necessarius (strain STIR1): apt, Adenine phosphoribosyltransferase (B1XUX7; by sequence model)
- Prochlorococcus marinus (strain AS9601): apt, Adenine phosphoribosyltransferase (A2BRV3; by sequence model)
- Prochlorococcus marinus (strain MIT 9211): apt, Adenine phosphoribosyltransferase (A9BC43; by sequence model)
- Prochlorococcus marinus (strain MIT 9215): apt, Adenine phosphoribosyltransferase (A8G657; by sequence model)
- Prochlorococcus marinus (strain MIT 9301): apt, Adenine phosphoribosyltransferase (A3PE89; by sequence model)
- Prochlorococcus marinus (strain MIT 9303): apt, Adenine phosphoribosyltransferase (A2C9I6; by sequence model)
- Prochlorococcus marinus (strain MIT 9312): apt, Adenine phosphoribosyltransferase (Q31AA3; by sequence model)
- Prochlorococcus marinus (strain MIT 9313): apt, Adenine phosphoribosyltransferase (Q7V7D8; by sequence model)
- Prochlorococcus marinus (strain MIT 9515): apt, Adenine phosphoribosyltransferase (A2BXB1; by sequence model)
- Prochlorococcus marinus (strain NATL1A): apt, Adenine phosphoribosyltransferase (A2C2A5; by sequence model)
- Prochlorococcus marinus (strain NATL2A): apt, Adenine phosphoribosyltransferase (Q46KW1; by sequence model)
